Organism: Homo sapiens

Regulation collected from pathway and interaction resources:
1. PRKACA (cAMP-dependent protein kinase catalytic subunit alpha) acts on [this gene product] [phosphoELM; PMID 15196920]
2. CTNNB1 (Catenin beta-1) induces transcription of [this gene product] [TFactS; PMID 10495268]
3. PAX2 (Paired box protein Pax-2) induces transcription of [this gene product] [ExTRI, NTNU.Curated; PMID 10640701]
4. SMARCA1 (SWI/SNF-related matrix-associated actin-dependent regulator of chromatin subfamily A member 1) induces transcription of [this gene product] [IntAct; PMID 14609955]
5. Binding partners, no direction known: FOXA2 [HPRD, SPIKE; PMID 12642491]

Intercellular roles and location: intracellular

Target: EN2
Identifier: P19622
Protein name: Homeobox protein engrailed-2